MNXR142528: Model-specific reaction, involved in the elongation of fatty acids

Reaction: 3-hydroxy-C24-CoA (MNXM10015) = trans-2-C24-CoA (MNXM13077) + H2O (WATER)
Not balanced or not checked.
Compounds:
- 3-hydroxy-C24-CoA (MNXM10015; seedM:cpd16774)
- trans-2-C24-CoA (MNXM13077; seedM:cpd16840)
- H2O (WATER; mnx:WATER), H2O, charge 0, SMILES [H]O[H]

The same reaction in each source database:
- ModelSEED rxn13168 (Model-specific reaction, involved in the elongation of fatty acids; Uelo_6): 3-hydroxy-C24-CoA = H2O + trans-2-C24-CoA
